Reaction catalysed:
- a triacylglycerol + H2O = a diacylglycerol + a fatty acid + H(+)
Rhea reactions: a triacylglycerol + H2O = a diacylglycerol + a fatty acid + H(+) (RHEA:12044)

Swiss-Prot proteins (11 in 11 organisms):
- Bos taurus (Bovine): LPL (P11151)
- Cavia porcellus (Guinea pig): LPL (P11153)
- Felis catus (Cat) (Felis silvestris catus): LPL (P55031)
- Gallus gallus (Chicken): LPL (P11602)
- Homo sapiens (Human): LPL (P06858)
- Mus musculus (Mouse): Lpl (P11152)
- Neogale vison (American mink) (Mustela vison): LPL (O46647)
- Ovis aries (Sheep): LPL (Q29524)
- Papio anubis (Olive baboon): LPL (P49060)
- Rattus norvegicus (Rat): Lpl (Q06000)
- Sus scrofa (Pig): LPL (P49923)

This is EC 3.1.1.34, lipoprotein lipase.
Other names: clearing factor lipase; diacylglycerol lipase; diglyceride lipase
Class: Hydrolases (EC 3.-.-.-) > Acting on ester bonds (EC 3.1.-.-) > Carboxylic ester hydrolases (EC 3.1.1.-)
Comments:
- Hydrolyzes triacylglycerols and diacylglycerol in chylomicrons and low-density lipoprotein particles (VLDL).
- Human protein purified from post-heparin plasma (LPL) shows no activity against triglyceride in the absence of added lipoprotein.
- The principal reaction sequence of that enzyme is triglyceride -> 1,2-diglyceride -> 2-monoglyceride.
- The hepatic enzyme (LIPC) also hydrolyzes triglycerides and phospholipids present in circulating plasma lipoproteins.
